(2Z,6Z)-Farnesyl diphosphate (cpd21006) in ModelSEED biochemistry

formula C15H25O7P2, charge -3, mass 382.0; SMILES CC(C)=CCC/C(C)=C\CC/C(C)=C\COP(=O)([O-])OP(=O)([O-])[O-]; InChIKey VWFJDQUYCIWHTN-FBXUGWQNSA-K

Synonyms: (2Z,6Z)-3,7,11-trimethyldodeca-2,6,10-trien-1-yl diphosphate; (2Z,6Z)-3,7,11-trimethyldodeca-2,6,10-trien-1-yl trihydrogen diphosphate; (2Z,6Z)-farnesyl pyrophosphate; (Z,Z) FPP; (Z,Z)-farensyl pyrophosphate; 2-cis,6-cis-farnesyl diphosphate; 2-cis,6-cis-farnesyl diphosphate trianion; 2Z, 6Z farnesyl pyrophosphate

KEGG C19760; MetaCyc CPD-11293; ChEBI 60374

Formed in:
- 2 Isopentenyldiphosphate + DMAPP => 2 PPi + (2Z,6Z)-Farnesyl diphosphate (rxn16477, EC 2.5.1.92)
- Isopentenyldiphosphate + Neryl diphosphate => PPi + (2Z,6Z)-Farnesyl diphosphate (rxn22282, EC 2.5.1.92)
Consumed in:
- (2Z,6Z)-Farnesyl diphosphate => PPi + (-)-endo-alpha-Bergamotene (rxn16449, EC 4.2.3.54)
- (2Z,6Z)-Farnesyl diphosphate => PPi + (+)-alpha-Santalene (rxn16450, EC 4.2.3.50)
- (2Z,6Z)-Farnesyl diphosphate <=> PPi + (+)-endo-beta-Bergamotene (rxn16451, EC 4.2.3.53)
- (2Z,6Z)-Farnesyl diphosphate <=> PPi + beta-Santalene (rxn20952, EC 4.2.3.-)
- (2Z,6Z)-Farnesyl diphosphate => PPi + 7-Epizingiberene (rxn40126, EC 4.2.3.142)
- Isopentenyldiphosphate + (2Z,6Z)-Farnesyl diphosphate <=> PPi + Mono-trans-poly-cis-polyprenyl-PP (rxn44509, EC 2.5.1.88)
- (2Z,6Z)-Farnesyl diphosphate => PPi + (5R)-2-methyl-5-[(2R)-6-methylhept-5-en-2-yl]cyclohexa-1,3-diene (rxn46618, EC 4.2.3.142)
- (2Z,6Z)-Farnesyl diphosphate => PPi + (+)-alpha-santalene (rxn49957)
- Isopentenyldiphosphate + (2Z,6Z)-Farnesyl diphosphate => PPi + (2Z,6Z,10Z)-tetraprenyl diphosphate (rxn55719)
- (2Z,6Z)-Farnesyl diphosphate => PPi + (E)-gamma-Bisabolene (rxn56532)
- (2Z,6Z)-Farnesyl diphosphate => PPi + (E)-alpha-Bisabolene (rxn56533)
- (2Z,6Z)-Farnesyl diphosphate => PPi + (Z)-beta-farnesene (rxn56538)
- (2Z,6Z)-Farnesyl diphosphate => PPi + alpha-acoradiene (rxn56540)
- (2Z,6Z)-Farnesyl diphosphate => PPi + beta-acoradiene (rxn56541)
- (2Z,6Z)-Farnesyl diphosphate => PPi + beta-bisabolene (rxn56543)
- (2Z,6Z)-Farnesyl diphosphate => PPi + alpha-Cedrene (rxn56546)
- (2Z,6Z)-Farnesyl diphosphate => PPi + beta-Farnesene (rxn56547)
- (2Z,6Z)-Farnesyl diphosphate => PPi + Germacrene C (rxn56595)
- (2Z,6Z)-Farnesyl diphosphate => PPi + germacrene A (rxn56596)
- (2Z,6Z)-Farnesyl diphosphate => PPi + Humulene (rxn56597)
- (2Z,6Z)-Farnesyl diphosphate => PPi + gamma-Curcumene (rxn56598)
- (2Z,6Z)-Farnesyl diphosphate => PPi + gamma-Bisabolene (rxn56599)
- H2O + (2Z,6Z)-Farnesyl diphosphate => PPi + (6Z)-nerolidol (rxn56608)